bisphenol A
Rodentia, Comparative Toxicogenomics Database, MeSH C006780

Effects on cell and tissue processes:
- bisphenol A results in increased positive regulation of intracellular estrogen receptor signaling pathway, in Uterus (PMID 30192161)
